cholesterol,hydrogen-donor:oxygen oxidoreductase (25-hydroxylating)
KEGG reaction R07218

Equation:
Cholesterol + Reduced acceptor + Oxygen <=> 25-Hydroxycholesterol + Acceptor + H2O

Compounds:
  H2O (C00001, H2O)
  Oxygen (C00007, O2)
  Acceptor (C00028)
  Reduced acceptor (C00030)
  Cholesterol (C00187, C27H46O)
  25-Hydroxycholesterol (C15519, C27H46O2)

Substrate-product pairs:
  Cholesterol / 25-Hydroxycholesterol (RC00963)

Pathways:
  Primary bile acid biosynthesis (map00120)

Enzymes:
  cholesterol 25-monooxygenase (EC 1.14.99.38)

Orthologs:
  cholesterol 25-hydroxylase (CH25H, K10223): human CH25H

Cross-references:
  RHEA: 21107
